SBML model, repository biomodels-net/path2models: Glutamatergic synapse

Organism: Homo sapiens
Annotated as: KEGG hsa04724, GO:0051966

Model of “Glutamatergic synapse” in “Homo sapiens (human)”
Glutamate is the major excitatory neurotransmitter in the mammalian central nervous system(CNS). Glutamate is packaged into synaptic vesicles in the presynaptic terminal. Once released into the synaptic cleft, glutamate acts on postsynaptic ionotropic glutamate receptors (iGluRs) to mediate fast excitatory synaptic transmission. Glutamate can also act on metabotropic glutamate receptors (mGluRs) and exert a variety of modulatory effects through their coupling to G proteins and the subsequent recruitment of second messenger systems. Presynaptically localized Group II and Group III mGluRs are thought to represent the classical inhibitory autoreceptor mechanism that suppresses excess glutamate release. After its action on these receptors, glutamate can be removed from the synaptic cleft by EAATs located either on the presynaptic terminal, neighboring glial cells, or the postsynaptic neuron. In glia, glutamate is converted to glutamine, which is then transported back to the presynaptic terminal and converted back to glutamate.
Original Entry
KGML comment: “Creation date: May 17, 2011 09:18:47 +0900 (GMT+09:00)”
KGML version was: 0.71

Compartments: Glutamatergic synapse (size 1)

Species
- GRM: symbol qual_GRM; KEGG hsa:2916; KEGG hsa:2917; KEGG hsa:2918; GeneID 2916; GeneID 2917; GeneID 2918; OMIM:604096; OMIM:604101. Original Kegg Entry Description for “GRM6, CSNB1B, DKFZp686H1993, GPRC1F, MGLUR6, mGlu6”: glutamate receptor, metabotropic 6 Description for “GRM7, FLJ40498, GLUR7, GPRC1G, MGLU7, MGLUR7”: glutamate receptor, metabotropic 7 Description for “GRM8, FLJ41058, GLUR8, GPRC1H, MGC126724, MGLUR8, mGlu8”: glutamate receptor, metabotropic 8
- GRIK: symbol qual_GRIK; KEGG hsa:2897; KEGG hsa:2898; KEGG hsa:2899; KEGG hsa:2900; KEGG hsa:2901; GeneID 2897; GeneID 2898; GeneID 2899. Original Kegg Entry Description for “GRIK1, EAA3, EEA3, GLR5, GLUR5”: glutamate receptor, ionotropic, kainate 1 Description for “GRIK2, EAA4, GLR6, GLUK6, GLUR6, MGC74427, MRT6”: glutamate receptor, ionotropic, kainate 2 Description for “GRIK3, EAA5, GLR7, GLUR7, GluR7a”: glutamate receptor, ionotropic, kainate 3 Description for “GRIK4, EAA1, GRIK, KA1”: glutamate receptor, ionotropic, kainate 4 Description for “GRIK5, EAA2, GRIK2, KA2”: glutamate receptor, ionotropic, kainate 5
- GRIA: symbol qual_GRIA; KEGG hsa:2890; KEGG hsa:2891; KEGG hsa:2892; KEGG hsa:2893; GeneID 2890; GeneID 2891; GeneID 2892; GeneID 2893. Original Kegg Entry Description for “GRIA1, GLUH1, GLUR1, GLURA, GluA1, HBGR1, MGC133252”: glutamate receptor, ionotropic, AMPA 1 Description for “GRIA2, GLUR2, GLURB, GluA2, GluR-K2, HBGR2”: glutamate receptor, ionotropic, AMPA 2 Description for “GRIA3, GLUR-C, GLUR-K3, GLUR3, GLURC, GluA3, MRX94”: glutamate receptor, ionotrophic, AMPA 3 Description for “GRIA4, GLUR4, GLUR4C, GLURD, GluA4”: glutamate receptor, ionotrophic, AMPA 4
- GRIN: symbol qual_GRIN; KEGG hsa:116443; KEGG hsa:116444; KEGG hsa:2902; KEGG hsa:2903; KEGG hsa:2904; KEGG hsa:2905; KEGG hsa:2906; GeneID 116443. Original Kegg Entry Description for “GRIN3A, FLJ45414, NMDAR-L, NR3A”: glutamate receptor, ionotropic, N-methyl-D-aspartate 3A Description for “GRIN3B, NR3B”: glutamate receptor, ionotropic, N-methyl-D-aspartate 3B Description for “GRIN1, MRD8, NMDA1, NMDAR1, NR1”: glutamate receptor, ionotropic, N-methyl D-aspartate 1 Description for “GRIN2A, EPND, NMDAR2A, NR2A”: glutamate receptor, ionotropic, N-methyl D-aspartate 2A Description for “GRIN2B, MGC142178, MGC142180, MRD6, NMDAR2B, NR2B, hNR3”: glutamate receptor, ionotropic, N-methyl D-aspartate 2B Description for “GRIN2C, NMDAR2C, NR2C”: glut
- GRM: symbol qual_GRM_1; KEGG hsa:2911; KEGG hsa:2915; GeneID 2911; GeneID 2915; OMIM:604473; OMIM:604102; Ensembl ENSG00000152822; Ensembl ENSG00000168959. Original Kegg Entry Description for “GRM1, GPRC1A, GRM1A, MGLUR1, MGLUR1A, mGlu1”: glutamate receptor, metabotropic 1 Description for “GRM5, GPRC1E, MGLUR5, mGlu5”: glutamate receptor, metabotropic 5
- GRM: symbol qual_GRM_2; KEGG hsa:2912; KEGG hsa:2913; GeneID 2912; GeneID 2913; OMIM:604099; OMIM:601115; Ensembl ENSG00000164082; Ensembl ENSG00000198822. Original Kegg Entry Description for “GRM2, GLUR2, GPRC1B, MGLUR2, mGlu2”: glutamate receptor, metabotropic 2 Description for “GRM3, GLUR3, GPRC1C, MGLUR3, mGlu3”: glutamate receptor, metabotropic 3
- GRM4: symbol qual_GRM4; KEGG hsa:2914; GeneID 2914; OMIM:604100; Ensembl ENSG00000124493; UniProt Q14833 GRM4; UniProt A1L4F9; hgnc HGNC:4596. Original Kegg Entry Description for “GRM4, GPRC1D, MGC177594, MGLUR4, mGlu4”: glutamate receptor, metabotropic 4
- SLC1A: symbol qual_SLC1A; KEGG hsa:6505; KEGG hsa:6511; GeneID 6505; GeneID 6511; OMIM:133550; OMIM:600637; Ensembl ENSG00000106688; Ensembl ENSG00000105143. Original Kegg Entry Description for “SLC1A1, EAAC1, EAAT3”: solute carrier family 1 (neuronal/epithelial high affinity glutamate transporter, system Xag), member 1 Description for “SLC1A6, EAAT4, MGC33092, MGC43671”: solute carrier family 1 (high affinity aspartate/glutamate transporter), member 6
- CACNA1: symbol qual_CACNA1; KEGG hsa:775; KEGG hsa:776; GeneID 775; GeneID 776; OMIM:114205; OMIM:114206; Ensembl ENSG00000151067; Ensembl ENSG00000157388. Original Kegg Entry Description for “CACNA1C, CACH2, CACN2, CACNL1A1, CCHL1A1, CaV1.2, MGC120730, TS”: calcium channel, voltage-dependent, L type, alpha 1C subunit Description for “CACNA1D, CACH3, CACN4, CACNL1A2, CCHL1A2, Cav1.3”: calcium channel, voltage-dependent, L type, alpha 1D subunit
- SLC1A: symbol qual_SLC1A_1; KEGG hsa:6506; KEGG hsa:6507; GeneID 6506; GeneID 6507; OMIM:600300; OMIM:600111; Ensembl ENSG00000110436; Ensembl ENSG00000079215. Original Kegg Entry Description for “SLC1A2, EAAT2, GLT-1”: solute carrier family 1 (glial high affinity glutamate transporter), member 2 Description for “SLC1A3, EA6, EAAT1, FLJ25094, GLAST, GLAST1”: solute carrier family 1 (glial high affinity glutamate transporter), member 3
- GRM5: symbol qual_GRM5; KEGG hsa:2915; GeneID 2915; OMIM:604102; Ensembl ENSG00000168959; UniProt P41594 GRM5; UniProt A8K5P7; hgnc HGNC:4597. Original Kegg Entry Description for “GRM5, GPRC1E, MGLUR5, mGlu5”: glutamate receptor, metabotropic 5
- ADCY: symbol qual_ADCY; KEGG hsa:107; KEGG hsa:108; KEGG hsa:109; KEGG hsa:111; KEGG hsa:112; KEGG hsa:113; KEGG hsa:114; KEGG hsa:115. Original Kegg Entry Description for “ADCY1, AC1”: adenylate cyclase 1 (brain) (EC:4.6.1.1) Description for “ADCY2, AC2, FLJ16822, FLJ45092, HBAC2, KIAA1060, MGC133314”: adenylate cyclase 2 (brain) (EC:4.6.1.1) Description for “ADCY3, AC3, KIAA0511”: adenylate cyclase 3 (EC:4.6.1.1) Description for “ADCY5, AC5”: adenylate cyclase 5 (EC:4.6.1.1) Description for “ADCY6, AC6, DKFZp779F075, KIAA0422”: adenylate cyclase 6 (EC:4.6.1.1) Description for “ADCY7, AC7, FLJ36387, KIAA0037”: adenylate cyclase 7 (EC:4.6.1.1) Description for “ADCY8, AC8, ADCY3, HBAC1”: adenylate cyclase 8 (brain) (EC:4.6.1.1)
- SLC38A3: symbol qual_SLC38A3; KEGG hsa:10991; GeneID 10991; OMIM:604437; UniProt Q99624 SLC38A3; hgnc HGNC:18044. Original Kegg Entry Description for “SLC38A3, G17, NAT1, SN1”: solute carrier family 38, member 3
- SLC38A: symbol qual_SLC38A; KEGG hsa:54407; KEGG hsa:81539; GeneID 54407; GeneID 81539; OMIM:605180; OMIM:608490; Ensembl ENSG00000134294; Ensembl ENSG00000111371. Original Kegg Entry Description for “SLC38A2, ATA2, KIAA1382, PRO1068, SAT2, SNAT2”: solute carrier family 38, member 2 Description for “SLC38A1, ATA1, NAT2, SAT1, SNAT1”: solute carrier family 38, member 1
- SLC17A: symbol qual_SLC17A; KEGG hsa:246213; KEGG hsa:57030; KEGG hsa:57084; GeneID 246213; GeneID 57030; GeneID 57084; OMIM:607557; OMIM:605208. Original Kegg Entry Description for “SLC17A8, DFNA25, VGLUT3”: solute carrier family 17 (sodium-dependent inorganic phosphate cotransporter), member 8 Description for “SLC17A7, BNPI, VGLUT1”: solute carrier family 17 (sodium-dependent inorganic phosphate cotransporter), member 7 Description for “SLC17A6, DNPI, VGLUT2”: solute carrier family 17 (sodium-dependent inorganic phosphate cotransporter), member 6
- Glutamate: symbol qual_Glutamate; KEGG C00025; CHEBI:16015. Original Kegg Entry Glutamate All given names: L-Glutamate L-Glutamic acid L-Glutaminic acid Glutamate Formula: C5H9NO4
- L-Glutamine: symbol qual_LGlutamine; KEGG C00064; CHEBI:18050. Original Kegg Entry L-2-Aminoglutaramic acid All given names: L-Glutamine L-2-Aminoglutaramic acid Formula: C5H10N2O3
- GNAS: symbol qual_GNAS; KEGG hsa:2778; GeneID 2778; OMIM:139320; Ensembl ENSG00000087460; UniProt P63092 GNAS; UniProt P84996 GNAS; UniProt O95467 GNAS; UniProt Q5JWF2 GNAS. Original Kegg Entry Description for “GNAS, AHO, C20orf45, GNAS1, GPSA, GSA, GSP, MGC33735, NESP, PHP1A, PHP1B, PHP1C, POH”: GNAS complex locus
- PRK: symbol qual_PRK; KEGG hsa:5566; KEGG hsa:5567; KEGG hsa:5568; KEGG hsa:5613; GeneID 5566; GeneID 5567; GeneID 5568; GeneID 5613. Original Kegg Entry Description for “PRKACA, MGC102831, MGC48865, PKACA”: protein kinase, cAMP-dependent, catalytic, alpha (EC:2.7.11.11) Description for “PRKACB, DKFZp781I2452, MGC41879, MGC9320, PKACB”: protein kinase, cAMP-dependent, catalytic, beta (EC:2.7.11.11) Description for “PRKACG, KAPG, PKACg”: protein kinase, cAMP-dependent, catalytic, gamma (EC:2.7.11.11) Description for “PRKX, PKX1”: protein kinase, X-linked (EC:2.7.11.1)
- GNAQ: symbol qual_GNAQ; KEGG hsa:2776; GeneID 2776; OMIM:600998; Ensembl ENSG00000156052; UniProt P50148 GNAQ; hgnc HGNC:4390. Original Kegg Entry Description for “GNAQ, G-ALPHA-q, GAQ”: guanine nucleotide binding protein (G protein), q polypeptide
- PLCB: symbol qual_PLCB; KEGG hsa:23236; KEGG hsa:5330; KEGG hsa:5331; KEGG hsa:5332; GeneID 23236; GeneID 5330; GeneID 5331; GeneID 5332. Original Kegg Entry Description for “PLCB1, EIEE12, FLJ45792, PI-PLC, PLC-154, PLC-I, PLC154, PLCB1A, PLCB1B”: phospholipase C, beta 1 (phosphoinositide-specific) (EC:3.1.4.11) Description for “PLCB2, FLJ38135”: phospholipase C, beta 2 (EC:3.1.4.11) Description for “PLCB3, FLJ37084”: phospholipase C, beta 3 (phosphatidylinositol-specific) (EC:3.1.4.11) Description for “PLCB4, FLJ16169, PI-PLC”: phospholipase C, beta 4 (EC:3.1.4.11)
- Na+: symbol qual_Na; KEGG C00076; KEGG C01330; CHEBI:29108; CHEBI:29101. Original Kegg Entry Calcium ion All given names: Calcium cation Ca2+ Calcium(2+) Calcium ion Formula: Ca Sodium ion All given names: Sodium cation Na+ Sodium(1+) Sodium ion Formula: Na
- Ins(1,4,5)P3: symbol qual_Ins145P3; KEGG C01245; CHEBI:16595. Original Kegg Entry Ins(1,4,5)P3 All given names: D-myo-Inositol 1,4,5-trisphosphate 1D-myo-Inositol 1,4,5-trisphosphate Inositol 1,4,5-trisphosphate Ins(1,4,5)P3 Formula: C6H15O15P3
- Diglyceride: symbol qual_Diglyceride; KEGG C00165; CHEBI:18035. Original Kegg Entry Diglyceride All given names: Diacylglycerol Diglyceride Formula: C5H6O5R2
- ITPR: symbol qual_ITPR; KEGG hsa:3708; KEGG hsa:3709; KEGG hsa:3710; GeneID 3708; GeneID 3709; GeneID 3710; OMIM:147265; OMIM:600144. Original Kegg Entry Description for “ITPR1, DKFZp313E1334, DKFZp313N1434, INSP3R1, IP3R, IP3R1, SCA15, SCA16”: inositol 1,4,5-trisphosphate receptor, type 1 Description for “ITPR2, IP3R2”: inositol 1,4,5-trisphosphate receptor, type 2 Description for “ITPR3, FLJ36205, IP3R, IP3R3”: inositol 1,4,5-trisphosphate receptor, type 3
- Ca2+: symbol qual_Ca2; KEGG C00076; CHEBI:29108. Original Kegg Entry Calcium ion All given names: Calcium cation Ca2+ Calcium(2+) Calcium ion Formula: Ca
- PRKC: symbol qual_PRKC; KEGG hsa:5578; KEGG hsa:5579; KEGG hsa:5582; GeneID 5578; GeneID 5579; GeneID 5582; OMIM:176960; OMIM:176970. Original Kegg Entry Description for “PRKCA, AAG6, MGC129900, MGC129901, PKC-alpha, PKCA, PRKACA”: protein kinase C, alpha Description for “PRKCB, MGC41878, PKC-beta, PKCB, PRKCB1, PRKCB2”: protein kinase C, beta Description for “PRKCG, MGC57564, PKC-gamma, PKCC, PKCG, SCA14”: protein kinase C, gamma (EC:2.7.11.13)
- TRPC1: symbol qual_TRPC1; KEGG hsa:7220; GeneID 7220; OMIM:602343; Ensembl ENSG00000144935; UniProt P48995 TRPC1; hgnc HGNC:12333. Original Kegg Entry Description for “TRPC1, HTRP-1, MGC133334, MGC133335, TRP1”: transient receptor potential cation channel, subfamily C, member 1
- Na+: symbol qual_Na_1; KEGG C01330; KEGG C00076; CHEBI:29101; CHEBI:29108. Original Kegg Entry Sodium ion All given names: Sodium cation Na+ Sodium(1+) Sodium ion Formula: Na Calcium ion All given names: Calcium cation Ca2+ Calcium(2+) Calcium ion Formula: Ca
- Na+: symbol qual_Na_2; KEGG C01330; CHEBI:29101. Original Kegg Entry Sodium ion All given names: Sodium cation Na+ Sodium(1+) Sodium ion Formula: Na
- Long-term potentiation: symbol qual_Longterm_potentiation; KEGG hsa04720; GO:0048169. Original Kegg Entry Long-term potentiation - Homo sapiens (human)
- GNAI3: symbol qual_GNAI3; KEGG hsa:10681; KEGG hsa:2770; KEGG hsa:2771; KEGG hsa:2773; KEGG hsa:2775; KEGG hsa:2782; KEGG hsa:2783; KEGG hsa:2784. Original Kegg Entry Description for “GNB5, FLJ37457, FLJ43714, GB5”: guanine nucleotide binding protein (G protein), beta 5 Description for “GNAI1, Gi”: guanine nucleotide binding protein (G protein), alpha inhibiting activity polypeptide 1 Description for “GNAI2, GIP, GNAI2B, H_LUCA15.1, H_LUCA16.1”: guanine nucleotide binding protein (G protein), alpha inhibiting activity polypeptide 2 Description for “GNAI3, 87U6, FLJ26559”: guanine nucleotide binding protein (G protein), alpha inhibiting activity polypeptide 3 Description for “GNAO1, DKFZp686O0962, G-ALPHA-o, GNAO”: guanine nucleotide bind
- cAMP: symbol qual_cAMP; KEGG C00575; CHEBI:17489. Original Kegg Entry cAMP All given names: 3',5'-Cyclic AMP Cyclic adenylic acid Cyclic AMP Adenosine 3',5'-phosphate Adenosine 3',5'-cyclic phosphate cAMP Formula: C10H12N5O6P
- CHP2: symbol qual_CHP2; KEGG hsa:11261; KEGG hsa:5530; KEGG hsa:5532; KEGG hsa:5533; KEGG hsa:5534; KEGG hsa:5535; KEGG hsa:63928; GeneID 11261. Original Kegg Entry Description for “CHP, SLC9A1BP”: calcium binding protein P22 Description for “PPP3CA, CALN, CALNA, CALNA1, CCN1, CNA1, PPP2B”: protein phosphatase 3, catalytic subunit, alpha isozyme (EC:3.1.3.16) Description for “PPP3CB, CALNA2, CALNB, CNA2, PP2Bbeta”: protein phosphatase 3, catalytic subunit, beta isozyme (EC:3.1.3.16) Description for “PPP3CC, CALNA3, CNA3, PP2Bgamma”: protein phosphatase 3, catalytic subunit, gamma isozyme (EC:3.1.3.16) Description for “PPP3R1, CALNB1, CNB, CNB1”: protein phosphatase 3, regulatory subunit B, alpha (EC:3.1.3.16) Description for “PPP3R2, P
- GLS: symbol qual_GLS; KEGG hsa:27165; KEGG hsa:2744; GeneID 27165; GeneID 2744; OMIM:606365; OMIM:138280; Ensembl ENSG00000135423; Ensembl ENSG00000115419. Original Kegg Entry Description for “GLS2, GA, GLS, LGA, MGC71567, hLGA”: glutaminase 2 (liver, mitochondrial) (EC:3.5.1.2) Description for “GLS, AAD20, DKFZp686O15119, FLJ10358, GLS1, KIAA0838”: glutaminase (EC:3.5.1.2)
- GLUL: symbol qual_GLUL; KEGG hsa:2752; GeneID 2752; OMIM:138290; Ensembl ENSG00000135821; UniProt P15104 GLUL; UniProt A8YXX4; hgnc HGNC:4341; EC 6.3.1.2. Original Kegg Entry Description for “GLUL, GLNS, GS, PIG43, PIG59”: glutamate-ammonia ligase (EC:4.1.1.15 6.3.1.2)
- SLC1A: symbol qual_SLC1A_2; KEGG hsa:6506; KEGG hsa:6512; GeneID 6506; GeneID 6512; OMIM:600300; OMIM:604471; Ensembl ENSG00000110436; Ensembl ENSG00000162383. Original Kegg Entry Description for “SLC1A2, EAAT2, GLT-1”: solute carrier family 1 (glial high affinity glutamate transporter), member 2 Description for “SLC1A7, AAAT, EAAT5, FLJ36602”: solute carrier family 1 (glutamate transporter), member 7
- ADRBK: symbol qual_ADRBK; KEGG hsa:156; KEGG hsa:157; GeneID 156; GeneID 157; OMIM:109635; OMIM:109636; Ensembl ENSG00000173020; Ensembl ENSG00000100077. Original Kegg Entry Description for “ADRBK1, BARK1, BETA-ARK1, FLJ16718, GRK2”: adrenergic, beta, receptor kinase 1 (EC:2.7.11.15) Description for “ADRBK2, BARK2, GRK3”: adrenergic, beta, receptor kinase 2 (EC:2.7.11.15)
- CACNA1A: symbol qual_CACNA1A; KEGG hsa:773; GeneID 773; OMIM:601011; Ensembl ENSG00000141837; UniProt O00555 CACNA1A; UniProt Q9NS88 CACNA1A; UniProt B5TYJ1; hgnc HGNC:1388. Original Kegg Entry Description for “CACNA1A, APCA, BI, CACNL1A4, CAV2.1, EA2, FHM, HPCA, MHP, MHP1, SCA6”: calcium channel, voltage-dependent, P/Q type, alpha 1A subunit
- Citrate cycle (TCA cycle): symbol qual_Citrate_cycle_TCA_cycle; KEGG hsa00020; GO:0006099. Original Kegg Entry Citrate cycle (TCA cycle) - Homo sapiens (human)
- GNA: symbol qual_GNA; KEGG hsa:2770; KEGG hsa:2771; KEGG hsa:2773; KEGG hsa:2775; GeneID 2770; GeneID 2771; GeneID 2773; GeneID 2775. Original Kegg Entry Description for “GNAI1, Gi”: guanine nucleotide binding protein (G protein), alpha inhibiting activity polypeptide 1 Description for “GNAI2, GIP, GNAI2B, H_LUCA15.1, H_LUCA16.1”: guanine nucleotide binding protein (G protein), alpha inhibiting activity polypeptide 2 Description for “GNAI3, 87U6, FLJ26559”: guanine nucleotide binding protein (G protein), alpha inhibiting activity polypeptide 3 Description for “GNAO1, DKFZp686O0962, G-ALPHA-o, GNAO”: guanine nucleotide binding protein (G protein), alpha activating activity polypeptide O
- Long-term depression: symbol qual_Longterm_depression; KEGG hsa04730; GO:0048169. Original Kegg Entry Long-term depression - Homo sapiens (human)
- KCNJ3: symbol qual_KCNJ3; KEGG hsa:3760; GeneID 3760; OMIM:601534; Ensembl ENSG00000162989; UniProt P48549 KCNJ3; hgnc HGNC:6264. Original Kegg Entry Description for “KCNJ3, GIRK1, KGA, KIR3.1”: potassium inwardly-rectifying channel, subfamily J, member 3
- GRM7: symbol qual_GRM7; KEGG hsa:2917; GeneID 2917; OMIM:604101; Ensembl ENSG00000196277; UniProt Q14831 GRM7; UniProt B2R693; UniProt Q59G95; UniProt B9EGG9. Original Kegg Entry Description for “GRM7, FLJ40498, GLUR7, GPRC1G, MGLU7, MGLUR7”: glutamate receptor, metabotropic 7
- GRM: symbol qual_GRM_3; KEGG hsa:2914; KEGG hsa:2918; GeneID 2914; GeneID 2918; OMIM:604100; OMIM:601116; Ensembl ENSG00000124493; Ensembl ENSG00000179603. Original Kegg Entry Description for “GRM4, GPRC1D, MGC177594, MGLUR4, mGlu4”: glutamate receptor, metabotropic 4 Description for “GRM8, FLJ41058, GLUR8, GPRC1H, MGC126724, MGLUR8, mGlu8”: glutamate receptor, metabotropic 8
- K+: symbol qual_K; KEGG C00238; CHEBI:29103. Original Kegg Entry Potassium ion All given names: Potassium cation K+ Potassium(1+) Potassium ion Formula: K
- GRM3: symbol qual_GRM3; KEGG hsa:2913; GeneID 2913; OMIM:601115; Ensembl ENSG00000198822; UniProt Q14832 GRM3; UniProt A4D1D0; hgnc HGNC:4595. Original Kegg Entry Description for “GRM3, GLUR3, GPRC1C, MGLUR3, mGlu3”: glutamate receptor, metabotropic 3
- PLA2G10: symbol qual_PLA2G10; KEGG hsa:100137049; KEGG hsa:123745; KEGG hsa:26279; KEGG hsa:30814; KEGG hsa:391013; KEGG hsa:50487; KEGG hsa:5319; KEGG hsa:5320. Original Kegg Entry Description for “PLA2G4B, DKFZp686N12131, FLJ17693, FLJ42498, FLJ53173, HsT16992, cPLA2-beta”: phospholipase A2, group IVB (cytosolic) (EC:3.1.1.4) Description for “PLA2G4E, FLJ45651, MGC126633, MGC126661”: phospholipase A2, group IVE (EC:3.1.1.4) Description for “PLA2G2D, SPLASH, sPLA2S”: phospholipase A2, group IID (EC:3.1.1.4) Description for “PLA2G2E”: phospholipase A2, group IIE (EC:3.1.1.4) Description for “PLA2G2C”: phospholipase A2, group IIC (EC:3.1.1.4) Description for “PLA2G3, GIII-SPLA2, SPLA2III”: phospholipase A2, group III (EC:3.1.1.4) Description for “PLA2G1
- PLD: symbol qual_PLD; KEGG hsa:5337; KEGG hsa:5338; GeneID 5337; GeneID 5338; OMIM:602382; OMIM:602384; Ensembl ENSG00000075651; Ensembl ENSG00000129219. Original Kegg Entry Description for “PLD1”: phospholipase D1, phosphatidylcholine-specific (EC:3.1.4.4) Description for “PLD2”: phospholipase D2 (EC:3.1.4.4)
- MAPK: symbol qual_MAPK; KEGG hsa:5594; KEGG hsa:5595; GeneID 5594; GeneID 5595; OMIM:176948; OMIM:601795; Ensembl ENSG00000100030; Ensembl ENSG00000102882. Original Kegg Entry Description for “MAPK1, ERK, ERK2, ERT1, MAPK2, P42MAPK, PRKM1, PRKM2, p38, p40, p41, p41mapk”: mitogen-activated protein kinase 1 Description for “MAPK3, ERK-1, ERK1, ERT2, HS44KDAP, HUMKER1A, MGC20180, P44ERK1, P44MAPK, PRKM3, p44-ERK1, p44-MAPK”: mitogen-activated protein kinase 3
- HOMER: symbol qual_HOMER; KEGG hsa:9454; KEGG hsa:9455; KEGG hsa:9456; GeneID 9454; GeneID 9455; GeneID 9456; OMIM:604800; OMIM:604799. Original Kegg Entry Description for “HOMER3, HOMER-3, VESL3”: homer homolog 3 (Drosophila) Description for “HOMER2, ACPD, CPD, HOMER-2, VESL-2”: homer homolog 2 (Drosophila) Description for “HOMER1, HOMER, HOMER1A, HOMER1B, HOMER1C, SYN47, Ves-1”: homer homolog 1 (Drosophila)
- DLG4: symbol qual_DLG4; KEGG hsa:1742; GeneID 1742; OMIM:602887; Ensembl ENSG00000132535; UniProt P78352 DLG4; hgnc HGNC:2903. Original Kegg Entry Description for “DLG4, FLJ97752, FLJ98574, PSD95, SAP-90, SAP90”: discs, large homolog 4 (Drosophila)
- DLGAP1: symbol qual_DLGAP1; KEGG hsa:9229; GeneID 9229; OMIM:605445; Ensembl ENSG00000170579; UniProt O14490 DLGAP1; UniProt B7Z2I2 DLGAP1; UniProt B7Z9Y4 DLGAP1; UniProt B7Z2H2 DLGAP1. Original Kegg Entry Description for “DLGAP1, DAP-1, DAP-1-ALPHA, DAP-1-BETA, FLJ38442, GKAP, MGC88156, SAPAP1, hGKAP”: discs, large (Drosophila) homolog-associated protein 1
- SHANK: symbol qual_SHANK; KEGG hsa:22941; KEGG hsa:50944; KEGG hsa:85358; GeneID 22941; GeneID 50944; GeneID 85358; OMIM:603290; OMIM:604999. Original Kegg Entry Description for “SHANK2, AUTS17, CORTBP1, CTTNBP1, ProSAP1, SHANK, SPANK-3”: SH3 and multiple ankyrin repeat domains 2 Description for “SHANK1, SPANK-1, SSTRIP, synamon”: SH3 and multiple ankyrin repeat domains 1 Description for “SHANK3, DEL22q13.3, KIAA1650, PROSAP2, PSAP2, SCZD15, SPANK-2”: SH3 and multiple ankyrin repeat domains 3
- Synaptic vesicle cycle: symbol qual_Synaptic_vesicle_cycle; KEGG map04721. Original Kegg Entry Synaptic vesicle cycle
- Calcium signaling pathway: symbol qual_Calcium_signaling_pathway; KEGG hsa04020; GO:0019722. Original Kegg Entry Calcium signaling pathway - Homo sapiens (human)

Logical rules
- GRM5: 
   inputs: Glutamate (activates)
- GRM3: 
   inputs: Glutamate (activates)
- GRM (qual_GRM_3): 
   inputs: Glutamate (activates)
- GRM (qual_GRM_2): 
   inputs: Glutamate (activates)
- GRIK: 
   inputs: Glutamate (activates)
- GRIA: 
   inputs: Glutamate (activates)
- GRIN: 
   inputs: Glutamate (activates)
- GRM (qual_GRM_1): 
   inputs: Glutamate (activates)
- GRM (qual_GRM_2): 
   inputs: Glutamate (activates)
- GRM4: 
   inputs: Glutamate (activates)
- GRM (qual_GRM): 
   inputs: Glutamate (activates)
- GNAI3: 
   inputs: GRM (qual_GRM_2) (activates)
- GNAI3: 
   inputs: GRM (qual_GRM_3) (activates)
- GNAI3: 
   inputs: GRM7 (activates)
- KCNJ3: 
   inputs: GNAI3 (activates)
- cAMP: 
   inputs: ADCY (activates)
- PRK: 
   inputs: cAMP (activates)
- ADRBK: 
   inputs: GRM (qual_GRM_2) (activates)
- GRIN: 
   inputs: GRM (qual_GRM_1) (activates)
- TRPC1: 
   inputs: GRM (qual_GRM_1) (activates)
- GRM (qual_GRM_1): 
   inputs: CHP2 (activates)
- GNAQ: 
   inputs: GRM (qual_GRM_1) (activates)
- PLCB: 
   inputs: GNAQ (activates)
- Ins(1,4,5)P3: 
   inputs: PLCB (activates)
- ITPR: 
   inputs: Ins(1,4,5)P3 (activates)
- Diglyceride: 
   inputs: PLCB (activates)
- PRKC: 
   inputs: Diglyceride (activates)
- PRKC: 
   inputs: Ca2+ (activates)
- PLA2G10: 
   inputs: PRKC (activates)
- PLD: 
   inputs: PRKC (activates)
- MAPK: 
   inputs: PRKC (activates)
- GNAS: 
   inputs: GRM (qual_GRM_1) (activates)
- ADCY: 
   inputs: GNAS (activates)
- L-Glutamine: 
   inputs: ADCY (activates)
- PRK: 
   inputs: L-Glutamine (activates)
- GNA: 
   inputs: GRM (qual_GRM_2) (activates)
- GNA: 
   inputs: GRM4 (activates)
- GNA: 
   inputs: GRM (qual_GRM) (activates)
- ADCY: 
   inputs: GNAI3 (inhibits)
- CACNA1A: 
   inputs: GNAI3 (inhibits)
- CACNA1A: 
   inputs: KCNJ3 (inhibits)
- ADCY: 
   inputs: GNA (inhibits)
- DLG4: 
   inputs: GRIN (regulates)
- DLGAP1: 
   inputs: DLG4 (regulates)
- SHANK: 
   inputs: DLGAP1 (regulates)
- HOMER: 
   inputs: SHANK (regulates)
- HOMER: 
   inputs: HOMER (regulates)
- GRM (qual_GRM_1): 
   inputs: HOMER (regulates)
- HOMER: 
   inputs: GRM (qual_GRM_1) (regulates)
- HOMER: 
   inputs: HOMER (regulates)
- ITPR: 
   inputs: HOMER (regulates)